Caption: Schematic diagram of the metabolic pathway and relative levels of major metabolites detected in the VIE-treated cell cultures of ‘Florina’. The significantly up- and down-regulated (p < 0.05) metabolites after VIE-treatment were indicated in red and blue, respectively.
Paper: Comparative metabolomics of scab-resistant and susceptible apple cell cultures in response to scab fungus elicitor treatment. Amol Sarkate, et al. Sci Rep. 2018;8:17844. PMC6294756, F5
Pathway figure: Schematic diagram of the metabolic pathway and relative levels of major metabolites detected in the VIE-treated cell cultures of ‘Florina’
